IRF2: pathway-derived functional interactions
Reactome functional interaction network. Organism: Homo sapiens.

IRF2 inhibits (-) and is acted on by [activation, inhibition] IRF1.
IRF2 is acted on by [expression control] BATF, BCL11A, BCL3, BCLAF1, CTCF, E2F6, EBF1, EGR1, EP300, FOS, IRF4, MEF2A, MEF2C, NFKB1, PAX5, PBX3, POU2F2, RAD21, RXRA, SIX5, SP1, SPI1, SRF, STAT3, TAF1, TCF12, USF1, USF2, WRNIP1, YY1, ZEB1.
IRF2 is functionally linked, without direction, to [same complex, same reaction] ACTB.
IRF2 is functionally linked, without direction, to [same complex, shared input] ARID1A, ATF2, GTF2A1, GTF2B, GTF3A, JUN, KAT2B, NR3C1, POLR2, RELA, SMARCC2.
IRF2 is functionally linked, without direction, to [same complex] NCOA3.